A compound

## Properties
* Formula: C62H88CoN13O14PR

## Reactions
* Methylcobalamin + Gentamicin X2 + S-Adenosyl-L-methionine <=> this compound + Antibiotic G-418 + 5'-Deoxyadenosine + L-Methionine (R11294, EC 2.1.1.390, 2.1.1.-)
* this compound + Reduced acceptor <=> Cob(I)alamin + Acceptor (R13183, EC 2.1.1.308, 2.1.1.326)
* Methylcobalamin + Cytidine 5'-{[hydroxy(2-hydroxyethyl)phosphonoyl]phosphate} + S-Adenosyl-L-methionine <=> this compound + Cytidine 5'-({hydroxy[(S)-2-hydroxypropyl]phosphonoyl}phosphate) + 5'-Deoxyadenosine + L-Methionine (R13410, EC 2.1.1.308)
* Methylcobalamin + N-Acetyldemethylphosphinothricin + S-Adenosyl-L-methionine <=> this compound + N-Acetylphosphinothricin + 5'-Deoxyadenosine + L-Methionine (R13412, EC 2.1.1.326)
* Methylcobalamin + (2R,3R,5S)-2-(S-Pantetheinyl)-carbapenam-3-carboxylate + S-Adenosyl-L-methionine <=> this compound + (2R,3R,5S,6R)-6-(Methyl)-2-(S-pantetheinyl)-carbapenam-3-carboxylate + 5'-Deoxyadenosine + L-Methionine (R13414, EC 2.1.1.394)
* Methylcobalamin + (2R,3R,5S,6R)-6-(Methyl)-2-(S-pantetheinyl)-carbapenam-3-carboxylate + S-Adenosyl-L-methionine <=> this compound + (2R,3R,5S,6R)-6-(Ethyl)-2-(S-pantetheinyl)-carbapenam-3-carboxylate + 5'-Deoxyadenosine + L-Methionine (R13415, EC 2.1.1.394)

## Pathways
* ABC transporters (map02010)

## Classification
* Compounds with biological roles > Vitamins and cofactors > Vitamins > Water-soluble vitamins

This compound is Vitamin B12.
KEGG compound C05776
Also called: Cobalamin (III); Cob(III)alamin

## Comment
* Same as: D00191

## Cross-references
* PubChem: 8071
* ChEBI: 28911
* J-GLOBAL: J203.514F
